Candidate Homo sapiens genes, from OCR of the figure and alias matching: MRE11, RAD50, ATM, BRCA1, ATR, RAD51, H2AX, ATRIP, TOPBP1, BRCA2

Caption: Interaction of autonomous parvoviruses with cellular DDR factors. This schematic illustrates how autonomous parvoviruses, such as MVM, HBoV, and CPV, manipulate host DDR pathways during infection. The left panel depicts the interaction of double-stranded viral genomes with the ATM (ataxia telangiectasia mutated) pathway. The right panel shows single-stranded viral genomes engaging the ATR (ataxia telangiectasia and Rad3-related) pathway. In the context of double-stranded DNA, the viral NS1 protein localizes to DNA damage, leading to the recruitment of the MRE11-RAD50-NBS1 (MRN) complex, and activates ATM kinase. This causes the phosphorylation of downstream effectors such as H2AX, CHK2, and BRCA1, promoting homologous recombination (HR). Sustained ATM activation can cause p53-dependent cell cycle arrest and apoptosis. In the right panels, MVM-induced replication stress is caused by RPA exhaustion, which triggers the ATR pathway through the 9-1-1 complex, TOPBP1, and ATRIP, resulting in CHK1 phosphorylation. ATR signaling and RAD51 recruitment leading to homologous recombination are collectively inhibited by NS1. These interactions highlight how autonomous parvoviruses exploit double-stranded and single-stranded DDR pathways to enhance their replication, modulate host genome stability, and influence cell fate decisions
Paper: Small Genomes, Big Disruptions: Parvoviruses and the DNA Damage Response. Rhiannon R. Abrahams, et al. Viruses. 2025 Apr;17(4). PMC12031541, F1
Pathway figure: Interaction of autonomous parvoviruses with cellular DDR factors
